# Deoxycholic acid
Organism: Homo sapiens

Receptors in cell-cell communication lists:
- GPBAR1 (G protein-coupled bile acid receptor 1): listed by MEBOCOST, MetaLinksDB; metabolite receptor; metabolite activation; metabolite binding; score 957
- ABCC3 (ATP-binding cassette sub-family C member 3): listed by MetaLinksDB; metabolite activation; score 700
- EGFR (Epidermal growth factor receptor): listed by MetaLinksDB; metabolite activation; score 954
- FPR1 (N-formyl peptide receptor 1): listed by MetaLinksDB; metabolite inhibition
- NR1H4 (Bile acid receptor): listed by MetaLinksDB; metabolite activation; score 826